Glycerol degradation via glycerol kinase pathway in Photobacterium profundum (strain SS9)

Class: Polyol metabolism

Sub-pathway: glycerone phosphate from sn-glycerol 3-phosphate (anaerobic route)
Step 1 of 1: Anaerobic glycerol-3-phosphate dehydrogenase subunit B, gene glpB (PBPRA1371), UniProt Q6LSE4, EC 1.1.5.3
  a quinone + sn-glycerol 3-phosphate = dihydroxyacetone phosphate + a quinol [RHEA:18977]
  Cofactors: FMN
  Function: Conversion of glycerol 3-phosphate to dihydroxyacetone. Uses fumarate or nitrate as electron acceptor.
  Evidence for the pathway: by sequence model
